(S)-2-Benzoylsuccinyl-CoA + CoA <=> Benzoyl-CoA + Succinyl-CoA
KEGG reaction R05587

## Equation
(S)-2-Benzoylsuccinyl-CoA + CoA <=> Benzoyl-CoA + Succinyl-CoA

## Compounds
CoA (C00010, C21H36N7O16P3S)
Succinyl-CoA (C00091, C25H40N7O19P3S)
Benzoyl-CoA (C00512, C28H40N7O17P3S)
(S)-2-Benzoylsuccinyl-CoA (C09820, C32H44N7O20P3S)

## Substrate-product pairs
CoA / Benzoyl-CoA (RC00004)
Succinyl-CoA / (S)-2-Benzoylsuccinyl-CoA (RC01428)
Benzoyl-CoA / (S)-2-Benzoylsuccinyl-CoA (RC02904)

## Pathways
Toluene degradation (map00623)
Metabolic pathways (map01100)
Microbial metabolism in diverse environments (map01120)
Degradation of aromatic compounds (map01220)

## Modules
Toluene degradation, anaerobic, toluene => benzoyl-CoA (M00418)

## Enzymes
benzoylsuccinyl-CoA thiolase (EC 2.3.1.310)
(EC 2.3.1.-)

## Orthologs
benzoylsuccinyl-CoA thiolase BbsA subunit (bbsA, K07549)
benzoylsuccinyl-CoA thiolase BbsB subunit (bbsB, K07550)

## Comment
BbsB

## Cross-references
RHEA: 74150
